Organism: Thermotoga neapolitana (strain ATCC 49049 / DSM 4359 / NBRC 107923 / NS-E)

Member: Pyridoxal 5'-phosphate synthase subunit PdxT, gene pdxT (CTN_0200), UniProt B9KBI1, EC 4.3.3.6, 3.5.1.2
  aldehydo-D-ribose 5-phosphate + D-glyceraldehyde 3-phosphate + L-glutamine = pyridoxal 5'-phosphate + L-glutamate + phosphate + 3 H2O + H(+) [RHEA:31507]
  L-glutamine + H2O = L-glutamate + NH4(+) [RHEA:15889]
  Function: Catalyzes the hydrolysis of glutamine to glutamate and ammonia as part of the biosynthesis of pyridoxal 5'-phosphate. The resulting ammonia molecule is channeled to the active site of PdxS.
  Evidence for the pathway: by sequence model

Pathway: pyridoxal 5'-phosphate biosynthesis (cofactor biosynthesis) in Thermotoga neapolitana (strain ATCC 49049 / DSM 4359 / NBRC 107923 / NS-E).
